Text mining of the figure suggests these Homo sapiens genes: CD8A, ITGAE, CD8B

Caption: Figure 1. PolyI:C induces three antitumor effectors via different routes. Antitumor activity of polyI:C against tumor cells are assessed in mouse tumor-implant models. A unique point in this review is the third pathway where tumor-infiltrating myeloid cells are involved, effectively damages Lewis Lung carcinoma cells. This tumoricidal activity is mediated by the TICAM-1 pathway in the myeloid cells, and attributed to TNF-α. Although polyI:C is i.p. administered, it acts on tumor-infiltrating Mf and converts them to antitumor effectors.
Paper: TAMable tumor-associated macrophages in response to innate RNA sensing. Tsukasa Seya, et al. Oncoimmunology. 2012 Sep 1;1(6):1000-1001. PMC3489733, F1
Pathway figure: TAMable tumor-associated macrophages in response to innate RNA sensing
